Salicylate biosynthesis in Pseudomonas aeruginosa (strain ATCC 15692 / DSM 22644 / CIP 104116 / JCM 14847 / LMG 12228 / 1C / PRS 101 / PAO1)

Class: Siderophore biosynthesis

Member: Salicylate biosynthesis isochorismate synthase, gene pchA (PA4231), UniProt Q51508, EC 5.4.4.2
  chorismate = isochorismate [RHEA:18985]
Member: Isochorismate pyruvate lyase, gene pchB (PA4230), UniProt Q51507, EC 4.2.99.21, 5.4.99.5
  isochorismate = salicylate + pyruvate [RHEA:27874] PMID:11937513, PMID:16248620, PMID:19432488, PMID:21751784
  chorismate = prephenate [RHEA:13897] PMID:11937513, PMID:19432488, PMID:21751784
  Regulation: Inhibited by endo-oxabicyclic diacid resembling to the conformation of the transition state.
  Evidence for the pathway: experimental (PMID:7500944)
